A glycan

Properties
* Mass: 414.4
* Composition: (LAra)3

This glycan is (LAra)3.
KEGG glycan G09200

Cross-references
* CCSD
* GlyTouCan: G67942FU
* JCGGDB: JCGG-STR014555
